Organism: Caenorhabditis briggsae

Member: Molybdopterin synthase sulfur carrier subunit, gene CBG26118, UniProt B6IFG5
  Location: Cytoplasm
  Function: Acts as a sulfur carrier required for molybdopterin biosynthesis. Component of the molybdopterin synthase complex that catalyzes the conversion of precursor Z into molybdopterin by mediating the incorporation of 2 sulfur atoms into precursor Z to generate a dithiolene group. In the complex, serves as sulfur donor by being thiocarboxylated (-COSH) at its C-terminus by MOCS3. After interaction with MOCS2B, the sulfur is then transferred to precursor Z to form molybdopterin.
  Evidence for the pathway: by sequence model
Member: Adenylyltransferase and sulfurtransferase MOCS3, gene moc-3, UniProt A8WRE3, EC 2.7.7.80, 2.8.1.11
  [molybdopterin-synthase sulfur-carrier protein]-C-terminal Gly-Gly + ATP + H(+) = [molybdopterin-synthase sulfur-carrier protein]-C-terminal Gly-Gly-AMP + diphosphate [RHEA:43616]
  [molybdopterin-synthase sulfur-carrier protein]-C-terminal Gly-Gly-AMP + S-sulfanyl-L-cysteinyl-[cysteine desulfurase] + AH2 = [molybdopterin-synthase sulfur-carrier protein]-C-terminal-Gly-aminoethanethioate + L-cysteinyl-[cysteine desulfurase] + A + AMP + 2 H(+) [RHEA:48612]
  Cofactors: Zn(2+)
  Location: Cytoplasm, cytosol
  Function: Plays a central role in 2-thiolation of mcm(5)S(2)U at tRNA wobble positions of cytosolic tRNA(Lys), tRNA(Glu) and tRNA(Gln). Also essential during biosynthesis of the molybdenum cofactor. Acts by mediating the C-terminal thiocarboxylation of sulfur carriers URM1 and MOCS2A. Its N-terminus first activates URM1 and MOCS2A as acyl-adenylates (-COAMP), then the persulfide sulfur on the catalytic cysteine is transferred to URM1 and MOCS2A to form thiocarboxylation (-COSH) of their C-terminus. The reaction probably involves hydrogen sulfide that is generated from the persulfide intermediate and that acts as a nucleophile towards URM1 and MOCS2A. Subsequently, a transient disulfide bond is formed. Does not use thiosulfate as sulfur donor; NFS1 probably acting as a sulfur donor for thiocarboxylation reactions.
  Evidence for the pathway: by sequence model
Member: Molybdenum cofactor sulfurase, gene mocs-1, UniProt A8X493, EC 2.8.1.9
  Mo-molybdopterin + L-cysteine + AH2 = thio-Mo-molybdopterin + L-alanine + A + H2O [RHEA:42636]
  Cofactors: pyridoxal 5'-phosphate
  Evidence for the pathway: by similarity

Pathway: molybdopterin biosynthesis (cofactor biosynthesis) in Caenorhabditis briggsae.
